MXRA8: pathway-derived functional interactions
Reactome functional interaction network. Organism: Homo sapiens.

MXRA8 acts on and is acted on by [activation, catalysis, same complex, shared input] FAM20C.
MXRA8 is acted on by [activation] FAM20A.